Relations of Homo sapiens ZBED3-AS1 in Comparative Toxicogenomics Database, through Pathway Commons

ZBED3-AS1 is affected by 17beta-hydroxy-5alpha-androstan-3-one [PMID 29581250]; Aflatoxin B2 alpha [PMID 30157460]; BKM120 [PMID 36139627]; aflatoxin B1 [PMID 30157460]; benzo[a]pyrene [PMID 30157460, 32234424]; benzo[e]pyrene [PMID 30157460]; bisphenol A [PMID 33670352]; malathion [PMID 37047231]; methapyrilene [PMID 30157460]; methylmercury chloride [PMID 28001369]; nickel atom [PMID 24768652, 25583101]; permethrin [PMID 37047231]; sodium arsenite [PMID 29301061, 34032870]; sotorasib [PMID 36139627]; sunitinib [PMID 31533062]; trametinib [PMID 36139627]; tunicamycin [PMID 29453283].